Relations of Homo sapiens CDH15 in Comparative Toxicogenomics Database, through Pathway Commons
This database curates links between chemicals and genes. Its gene-to-gene pairs are inferred by rule, often only because both genes are linked to the same chemical, so the cited papers may not show a direct effect.

CDH15 has its state changed by CXCL8 [PMID 25435355, 28238931]; HSPA1A [PMID 25435355, 31730894].
CDH15 is affected by BKM120 [PMID 36139627]; N(alpha)-methyl-L-tryptophan [PMID 31054353]; Resveratrol [PMID 23557933]; aflatoxin B1 [PMID 21641981]; aldehyde [PMID 25014914]; amiodarone [PMID 19774075]; benzo[a]pyrene [PMID 25435355, 27901495]; bisphenol A [PMID 25181051, 30816183, 32528016, 33670352, 34850234]; butanal [PMID 26079696]; copper(II) sulfate [PMID 19549813]; hexadecanoic acid [PMID 32347412]; pentanal [PMID 26079696]; propanal [PMID 26079696]; sotorasib [PMID 36139627]; thapsigargin [PMID 22378314]; trametinib [PMID 36139627]; trichostatin A [PMID 28542535]; triclosan [PMID 30510588]; tris(2-butoxyethyl) phosphate [PMID 29024780]; tunicamycin [PMID 22378314]; urethane [PMID 28818685]; valproic acid [PMID 29154799].